Reaction: 2 AH2 (MNXM1105763) + a carotenoid phi-end derivative (MNXM742261) = 2 A (MNXM35) + a carotenoid beta-end derivative (MNXM742260)
Not balanced or not checked.
Compounds:
- AH2 (MNXM1105763; chebi:17499), H4*, charge 0, SMILES [H][*]([H])([H])[H]
- a carotenoid phi-end derivative (MNXM742261; chebi:139129), C19H23*, charge 0, SMILES [*]/C=C(C)/C=C/C=C(C)/C=C/C1=C(C)C=CC(C)=C1C
- A (MNXM35; chebi:13193), H4*, charge 0, SMILES [H][*]([H])([H])[H]
- a carotenoid beta-end derivative (MNXM742260; chebi:139120), C19H27*, charge 0, SMILES [*]/C=C(C)/C=C/C=C(C)/C=C/C1=C(C)CCCC1(C)C

The same reaction in each source database:
- Rhea: a carotenoid beta-end derivative + 2 A = a carotenoid phi-end derivative + 2 AH2

Names: carotenoid phi-ring synthase
EC numbers: 1.3.99.39 (carotenoid phi-ring synthase)
Source identifiers: Rhea 22524
MetaNetX MNXR166214
